Candidate Drosophila melanogaster genes, from OCR of the figure and alias matching: dac, hh, yki, ci, hth, dpp, Mf, rdx, CycE, ato
Candidate Mus musculus genes, from OCR of the figure and alias matching: ci, Dap, Rdx

Caption: Schematic of the L3 eye disc spanning from the anterior proliferating progenitors (left) to the differentiated photoreceptors (right), showing the expression domain and activity of Dac, Hh, Ci, Dpp, and Yki/Hth (upper panel) and their molecular interactions to coordinate proliferation and differentiation of the retina (lower panel). Hh expressed by the differentiating PRs diffuses short-range, promoting a gradient of Ci activity. High levels of Ci promote the synchronized re-entrance in the cell cycle in the SMW [,–] and turns off its own signaling pathway via rdx expression [–]. Anterior to this domain, low Hh signaling initiates the expression of ato, which promotes the acquisition of a proneural fate [–]. In addition, in this domain, Hh signaling upregulates dap, which keeps precursor cells in G1-phase by inhibiting CycE [–], and activates dpp expression []. Together, Hh and Dpp induce MF formation and high dac expression []. In turn Dac, whose expression extends from the FMW to the SMW, straddling the MF, ensures the transition from proliferation to G1 arrest state by inhibiting the transcriptional activity of the Yki-Hth complex in the FMW []. Moreover, together with Dpp, Dac represses Hth expression []. Finally, we show here that Dac potentiates Hh signaling in the MF, upstream of Ci. This positive feedback loop is essential to control all Hh functions, including the timing of MF formation, the accuracy of cell cycle control, the tissue changes associated to the MF, the correct specification of the founder PR8 cell and the attenuation of Hh signaling posterior to the MF, which allows the progression of the differentiation wave.
Paper: dachshund Potentiates Hedgehog Signaling during Drosophila Retinogenesis. Catarina Brás-Pereira, et al. PLoS Genet. 2016 Jul;12(7):e1006204. PMC4956209, F7
Pathway figure: dachshund Potentiates Hedgehog Signaling during Drosophila Retinogenesis
